EFNA4: pathway-derived functional interactions
Reactome functional interaction network. Organism: Homo sapiens.

EFNA4 is functionally linked, without direction, to [same complex, shared input] EPHA1, EPHA10, EPHA2, EPHA3, EPHA4, EPHA5, EPHA6, EPHA7, EPHA8.
EFNA4 is functionally linked, without direction, to [same complex] ADAM10.
EFNA4 is functionally linked, without direction, to [shared input] EFNA1, EFNA2, EFNA3, EFNA5, EFNB1, EFNB2, EFNB3, EPHB1, EPHB2, EPHB3, EPHB4, EPHB6.